CTF19 (SGD:S000005939)
GO-CAM causal activity model. Organism: Saccharomyces cerevisiae S288C.

Annotated activities:
- CTF19 acts in chromosome segregation [PMID 10189365]
- CTF19 acts in mitotic spindle assembly checkpoint signaling [PMID 22426531]
- CTF19 has no recorded molecular function [GO_REF:0000015]
- CTF19 acts in attachment of spindle microtubules to kinetochore [PMID 10189365]
- CTF19 acts in establishment of mitotic sister chromatid cohesion [PMID 19730685]
- CTF19 acts in protein localization to chromosome, centromeric region (input ZIP1) [PMID 26653857]
Other statements:
- CTF19 (located in kinetochore) [PMID 10189365]
- CTF19 (located in nucleus) [PMID 10189365]
- CTF19 (part of COMA complex) [PMID 14633972]